Possible Homo sapiens genes, matched automatically to the figure's text: CAV1, CYP27A1, FAS, TG, LDLR

Caption: Beneficial effects of hepatic CAV‐1 on atherosclerosis protection in DKO mice. Atherosclerosis is mainly driven by high circulating cholesterol concentration, low HDL‐C and high LDL‐C. In plasma of DKO mice fed WD, the low levels of LDL‐C can be attributed to increased SREBP2 in the liver, which increases LDLR expression and LDL‐C uptake. CAV‐1 is also associated with the LDLR and the process of influx of LDL from the circulation to the liver. In DKO mice, SHP is downregulated, suppressing the inhibitory effect on SREBP1c and CYP7A1 as well as increasing TG and BA biosynthesis. The increased hepatic CAV‐1 expression appears to provide additional beneficial effects in promoting hepatic TG accumulation via increased DGAT expression and increasing hepatic gene expression of lipogenic markers (ACC and FAS). Pparγ was also increased in DKO mice and correlated positively with Cav‐1 mRNA expression, supporting its role in upregulating CAV‐1. The lower TNFα, in combination with higher CAV‐1 expression in the liver further supports the potential anti‐inflammatory role for CAV‐1. In the absence of 27‐OHC in DKO mice, the rate‐limiting enzyme of cholesterol biosynthesis, HMGR is suppressed and cholesterol production is increased. Cholesterol is still metabolized to BA via the classical pathway of BA synthesis initiated by CYP7A1. The reduced transhepatic BA flux in DKO mice results in lower circulating LDL‐C, higher HDL‐C and TG concentrations; this leads to reduced atherosclerotic plaque formation. Green and red boxes represent up‐ and downregulation respectively.
Paper: Hepatic caveolin‐1 is enhanced in Cyp27a1/ApoE double knockout mice. Line Zurkinden, et al. FEBS Open Bio. 2016 Oct;6(10):1025-1035. PMC5275772, F4
Pathway figure: Beneficial effects of hepatic CAV‐1 on atherosclerosis protection in DKO mice
